Rplp2: innate immunity interactions
Curated in InnateDB. Organism: Mus musculus.

Eed interacts with Rplp2 (physical association). coimmunoprecipitation, stem cell, embryo, PMID 24457600; affinity chromatography technology, PMID 24457600